# NagQ regulon

Organism: Agrobacterium tumefaciens str. C58 (Cereon)
Source: RegPrecise 3
Regulator type: Transcription factor
Regulation mode: repressor
Size: 9 genes in 2 operons
Method: comparative genomics reconstruction; positions are relative to the first gene's start codon

Regulated operons:
Operon nagQ-nagB2-nagA-nagK2
  Sites: GATGCCAAAACAATACCA at -233 (score -2); AATACCAAAAAAATGCCA at -222 (score -1.5)
  nagQ (Atu2606): Transcriptional regulator of N-Acetylglucosamine utilization, GntR family
  nagB2 (Atu2607): Glucosamine-6-phosphate deaminase [isomerizing], alternative (EC 3.5.99.6)
  nagA (Atu2608): N-acetylglucosamine-6-phosphate deacetylase (EC 3.5.1.25)
  nagK2 (Atu2609): N-acetylglucosamine kinase (EC 2.7.1.59), ROK family
Operon nagD1-nagM-nagN-nagO-nagL
  Sites: TGGCATTTTTTTGGTATT at -236 (score 6.1); TGGTATTGTTTTGGCATC at -225 (score 6.1)
  nagD1 (Atu2604): Probable oxidoreductase
  nagM (Atu2603): Predicted N-Acetylglucosamine ABC transporter, inner membrane subunit
  nagN (Atu2602): Predicted N-Acetylglucosamine ABC transporter, permease protein
  nagO (Atu2601): Predicted N-Acetylglucosamine ABC transporter, periplasmic sugar-binding protein
  nagL (Atu2600): Predicted N-Acetylglucosamine ABC transporter, ATP-binding protein

Biological process: N-acetylglucosamine utilization
Effector: N-acetylglucosamine
Regulator family: GntR/Others
Regulator locus tag: Atu2606
Regulog: NagQ - Rhizobiales
